Members of one enzyme class:

- Transferred entry: 5.6.1.8 (myosin ATPase)
- Transferred entry: 5.6.1.2 (dynein ATPase)
- Transferred entry: 5.6.1.1 (microtubule-severing ATPase)
- Transferred entry: 5.6.1.3 (plus-end-directed kinesin ATPase)
- Transferred entry: 5.6.1.4 (minus-end-directed kinesin ATPase)
- vesicle-fusing ATPase. ATP + H2O = ADP + phosphate + H(+)
- peroxisome-assembly ATPase. ATP + H2O = ADP + phosphate + H(+)
- Transferred entry: 5.6.1.5 (proteasome ATPase)
- Transferred entry: 5.6.1.7 (chaperonin ATPase)
- non-chaperonin molecular chaperone ATPase. ATP + H2O = ADP + phosphate + H(+)
- Deleted entry
- DNA helicase. ATP + H2O = ADP + phosphate + H(+)
- RNA helicase. ATP + H2O = ADP + phosphate + H(+)

These make up enzyme class EC 3.6.4.-: Hydrolases > Acting on acid anhydrides > Acting on ATP; involved in cellular and subcellular movement.
